Thermodynamics of the reactions of glucokinase (EC 2.7.1.2), NIST TECRDB

ATP(aq) + D-glucose(aq) = ADP(aq) + D-glucose 6-phosphate(aq)
  03BIA Method: calorimetry.
  - T 298.15 K, pH 7.6, rating B